MNXR155407: Cyanate transport via proton symport periplasm

Reaction: PMF (MNXM01) [side 1] + hydrogen cyanide (MNXM727657) [side 1] = PMF (MNXM01) [side 2] + hydrogen cyanide (MNXM727657) [side 2]
Mass and charge balanced. Transport between compartments.

The same reaction in each source database:
- BiGG CYANt2pp (Cyanate transport via proton symport periplasm): Hydrogen cyanide [cytosol] + H+ [cytosol] = Hydrogen cyanide [periplasm] + H+ [periplasm]
